Organism: Mus musculus
Source: miRTarBase
Content: experimentally tested microRNA to target interactions; genes are those of the organism named

Weak evidence from HITS-CLIP, PMID 19536157 (4):
- Bhlha15 (basic helix-loop-helix family, member a15)
- Eif4e2 (eukaryotic translation initiation factor 4E member 2)
- Kynu (kynureninase)
- Ncam1 (neural cell adhesion molecule 1)

Weak evidence from HITS-CLIP, PMID 21258322 (44):
- 9330159F19Rik (RIKEN cDNA 9330159F19 gene)
- Agpat5 (1-acylglycerol-3-phosphate O-acyltransferase 5)
- Armc2 (armadillo repeat containing 2)
- Asap2 (ArfGAP with SH3 domain, ankyrin repeat and PH domain 2)
- Bloc1s6 (biogenesis of lysosomal organelles complex-1, subunit 6, pallidin)
- Cd38 (CD38 antigen)
- Chst3 (carbohydrate sulfotransferase 3)
- Dkk1 (dickkopf WNT signaling pathway inhibitor 1)
- Dlc1 (deleted in liver cancer 1)
- Dmbx1 (diencephalon/mesencephalon homeobox 1)
- Dnajc1 (DnaJ heat shock protein family (Hsp40) member C1)
- Edem1 (ER degradation enhancer, mannosidase alpha-like 1)
- Faim2 (Fas apoptotic inhibitory molecule 2)
- Fmo5 (flavin containing monooxygenase 5)
- Gadl1 (glutamate decarboxylase-like 1)
- Homez (homeodomain leucine zipper-encoding gene)
- Iars1 (isoleucyl-tRNA synthetase 1)
- Ifi203 (interferon activated gene 203)
- Matcap1 (microtubule associated tyrosine carboxypeptidase 1)
- Mrc2 (mannose receptor, C type 2)
- Mylk4 (myosin light chain kinase family, member 4)
- Myo5a (myosin VA)
- Nf2 (neurofibromin 2)
- Nhsl2 (NHS like 2)
- Padi2 (peptidyl arginine deiminase, type II)
- Prkce (protein kinase C, epsilon)
- Prrx1 (paired related homeobox 1)
- Qki (quaking, KH domain containing RNA binding)
- Rasgrp1 (RAS guanyl releasing protein 1)
- Rgs20 (regulator of G-protein signaling 20)
- Rrm2b (ribonucleotide reductase M2 B (TP53 inducible))
- Six2 (sine oculis-related homeobox 2)
- Slc25a42 (solute carrier family 25, member 42)
- Srd5a3 (steroid 5 alpha-reductase 3)
- St8sia1 (ST8 alpha-N-acetyl-neuraminide alpha-2,8-sialyltransferase 1)
- T2 (brachyury 2)
- Thada (thyroid adenoma associated)
- Trim67 (tripartite motif-containing 67)
- Ube2v2 (ubiquitin-conjugating enzyme E2 variant 2)
- Vamp5 (vesicle-associated membrane protein 5)
- Vav1 (vav guanine nucleotide exchange factor 1)
- Wfdc13 (WAP four-disulfide core domain 13)
- Xpo7 (exportin 7)
- Zfp780b (zinc finger protein 780B)

Weak evidence from HITS-CLIP, PMID 23142080 (4):
Nab2, Prkca, St8sia3, Zfhx3

Weak evidence from HITS-CLIP, PMID 23597149 (4):
- Ddr2 (discoidin domain receptor family, member 2)
- Rpusd2 (RNA pseudouridylate synthase domain containing 2)
- Tyw3 (tRNA-yW synthesizing protein 3 homolog (S. cerevisiae))
- Srgap3 (SLIT-ROBO Rho GTPase activating protein 3)

Weak evidence from HITS-CLIP, PMID 25083871 (12):
Ank1 Drc5 Epas1 Epb41l5 Fam161b Kcnj2 Lyrm7 Pla2g4f Ppp2r2c S1pr3 Ubap2 Zcchc9

microRNA: mmu-miR-741-3p
